CaMK/BPIX signaling pathway
Activity-dependent Synaptogenesis: Regulation by a CaM-kinase kinase/CaM-kinase I/βPIX Signaling Complex. Takeo Saneyoshi, et al. Neuron. ;57(1):94-107. PMC2277504, F8

Model of CaMK/βPIX signaling pathway. Activity-dependent Ca2+ influx through the NMDA receptor of a spine activates the CaMKK/CaMKI/βPIX complex to promote CaMKI-mediated phosphorylation of S516 in βPIX with resultant activation of its GEF activity. The activated βPIX promotes GTP-loading of Rac (and/or Cdc42) to activate Pak and modulate actin dynamics and enhance spinogenesis and synapse formation.
